# syntaxin 16
KEGG ortholog K08489
Symbol: STX16

Pathways
SNARE interactions in vesicular transport (map04130)

Diseases
Pseudohypoparathyroidism (H00244)

Functional classification
KEGG Orthology (KO) > Brite Hierarchies > Protein families: genetic information processing > Membrane trafficking
Membrane trafficking > SNARE > Syntaxin (Qa) > Stx-TGN / EE

Genes in model organisms
Homo sapiens (human): STX16
Mus musculus (house mouse): Stx16
Drosophila melanogaster (fruit fly): Syx16
Caenorhabditis elegans (nematode): syx-16
Saccharomyces cerevisiae (budding yeast): TLG2
Arabidopsis thaliana (thale cress): SYP43, SYP42, SYP41
Rattus norvegicus (rat): Stx16
Danio rerio (zebrafish): stx16
Schizosaccharomyces pombe (fission yeast): tlg2
Oryza sativa japonica (Japanese rice): 4339929

References
Simonsen A et al. Syntaxin-16, a putative Golgi t-SNARE. Eur J Cell Biol 75:223-31 (1998) PMID:9587053
